Pathway figure: Symbiotic responses of Lotus japonicus to two isogenic lines of a mycorrhizal fungus differing in the presence/absence of an endobacterium
Paper: Symbiotic responses of Lotus japonicus to two isogenic lines of a mycorrhizal fungus differing in the presence/absence of an endobacterium. Francesco Venice, et al. Plant J. 2021 Dec;108(6):1547-1564. PMC9300078, F5

Caption: Scheme summarizing the expression of Lotus japonicus genes involved in fatty acid metabolism in B– (left) and B+ (right) mycorrhizal roots.Color of the arrows indicates the regulation of genes involved in the pathway in the two comparisons (B− Myc versus NoMyc and B+ Myc versus NoMyc). Dashed lines indicate processes for which a specific gene has not been identified, or which expression is not known according to the present RNA‐seq dataset (such as RAM2). Briefly, while symbiosis‐specific genes, such as FatM and the transporter STR2 seem to be upregulated both in the presence or absence of CaGg, the upstream production of free fatty acids seems to be only weakly activated in its absence. As citrate cycle, which produces acetyl‐CoA, is upregulated in B+ Myc versus B− Myc, such input required by the pathway may also be reduced in B− Myc cells. One potential effect of a reduced carbon flux from the plant to the B– fungus may be already observable in the intraradical mycelium, where betain‐lipid metabolism and phosphoglycerate mutase (PGM), as well as cellular respiration, are already weakly activated, when compared with the B+ fungus. Such impairment would be reflected on second‐generation spores, which, as already observed (Lumini et al., ; Salvioli et al., ), have less lipid storage and produce less ATP upon germination. ACP, acyl‐carrier protein; CoA, coenzyme A; MAG, monoacylglycerol.
